Text mining of the figure suggests these Homo sapiens genes: PDC, CLEC4C, IRF8, BATF3, ID2, CLEC9A, XCR1

Caption: Schematic representation of cDC1 DC development. In the bone marrow, HSC gives rise to the LMPP, which settles at the apex of all myeloid and lymphoid lineages and is separated from the MkE. GMDP derives from the LMPP and produces the MDP (expressing M-CSFR), which further differentiates into the CDP, capable of generating the main DC subsets: pDCs, cDC1 and cDC2. pDCs terminally differentiate in the bone marrow, whereas pre-cDC migrate through the blood to lymphoid and non-lymphoid tissues, where they produce cDC1 and cDC2 subsets. Determining the differentiation pathway, Notch-dependent interactions of CDPs with stromal cells, in cooperation with GM-CSF, are crucial for the commitment to the cDC1 lineage, separating their pathway from pDCs. In peripheral tissues, the differentiation into CD141+ cDC1 is controlled by transcription factors, such as IRF8, Batf3 and Id2 (shown in blue). After engagement with the CD141+pathway, the existence of a two-staged differentiation process of cDC1 populations is proposed, in which XCR1-negative cDC1s under the influence of GM-CSF (shown in red) acquire the expression of XCR1, representing the shift between a pre-cross-presentation phase and a subsequential cross-presenting stage. cDC, conventional dendritic cell; CDP, common DC precursor; DC, dendritic cell; GM-CSF, granulocyte-macrophage colony-stimulating factor; GMDP, granulocyte macrophage DC progenitor; HSC, hematopoietic stem cell; LMPP, lymphoid-primed multipotent progenitor; M-CSFR, macrophage colony-stimulating factor receptor; MDP, macrophage DC precursor; MkE, megakaryocyte and erythroid potential; pDC, plasmacytoid dendritic cell.
Paper: Dendritic Cell Vaccines for Cancer Immunotherapy: The Role of Human Conventional Type 1 Dendritic Cells. João Calmeiro, et al. Pharmaceutics. 2020 Feb;12(2):158. PMC7076373, F1
Pathway figure: CDC1 DC development
